Sodium Chloride
Orbicella faveolata, Comparative Toxicogenomics Database, MeSH D012965

Sodium Chloride results in increased expression of mRNA:
- PLAUR, TXN (PMID 16115654)
